Curated chemical-gene interactions, Comparative Toxicogenomics Database
Organism: Leucoraja erinaceus

The compound results in increased activity of protein:
- NR1H5 (PMID 17567710)

Compound: GW 4064 (MeSH C412815)
